Level of organisation: Molecular
Cell type: neuron
Downstream events: Inhibition, NMDARs
Taxa (evidence): human (high), rat (high), mouse (high)

Name: Binding of antagonist, NMDA receptors
Key event 201, AOP-Wiki

Part of:
- Chronic binding of antagonist to N-methyl-D-aspartate receptors (NMDARs) during brain development leads to neurodegeneration with impairment in learning and memory in aging (AOP 12, as molecular initiating event)
- Chronic binding of antagonist to N-methyl-D-aspartate receptors (NMDARs) during brain development induces impairment of learning and memory abilities (AOP 13, as molecular initiating event)

How it works:
Biological state: L-glutamate (Glu) is a neurotransmitter with important role in the regulation of brain development and maturation processes. Two major classes of Glu receptors, ionotropic and metabotropic, have been identified. Due to its physiological and pharmacological properties, Glu activates three classes of ionotropic receptors named: α-amino-3-hydroxy-5-methyl-4-isoazolepropionic acid (AMPA receptors), 2-carboxy-3-carboxymethyl-4-isopropenylpyrrolidine (kainate receptors) and N-methyl-D-aspartate (NMDA receptors, NMDARs), which transduce the postsynaptic signal. Ionotropic glutamate receptors are integral membrane proteins formed by four large subunits that compose a central ion channel pore. In case of NMDA receptors, two NR1 subunits are combined with either two NR2 (NR2A, NR2B, NR2C, NR2D) subunits and less commonly are assembled together with a combination of NR2 and NR3 (A, B) subunits (reviewed in Traynelis et al., 2010). To be activated NMDA receptors require simultaneous binding of both glutamate to NR2 subunits and of glycine to either NR1 or NR3 subunits that provide the specific binding sites named extracellular ligand-binding domains (LBDs). Apart from LBDs, NMDA receptor subunits contain three more domains that are considered semiautonomous: 1) the extracellular amino-terminal domain that plays important role in assembly and trafficking of these receptors; 2) the transmembrane domain that is linked with LBD and contributes to the formation of the core of the ion channel and 3) the intracellular carboxyl-terminal domain that influences membrane targeting, stabilization, degradation and post-translation modifications.
Biological compartments: The genes of the NMDAR subunits are expressed in various tissues and are not only restricted to the nervous system. The level of expression of these receptors in neuronal and non-neuronal cells depends on: transcription, chromatin remodelling, mRNA levels, translation, stabilization of the protein, receptor assembly and trafficking, energy metabolism and numerous environmental stimuli (reviewed in Traynelis et al., 2010).
In hippocampus region of the brain, NR2A and NR2B are the most abundant NR2 family subunits. NR2A-containing NMDARs are mostly expressed synaptically, while NR2B-containing NMDARs are found both synaptically and extrasynaptically (Tovar and Westbrook, 1999).
General role in biology: NMDA receptors, when compared to the other Glu receptors, are characterized by higher affinity for Glu, slower activation and desensitisation kinetics, higher permeability for calcium (Ca2+) and susceptibility to potential-dependent blockage by magnesium ions (Mg2+). NMDA receptors are involved in fast excitatory synaptic transmission and neuronal plasticity in the central nervous system (CNS). Functions of NMDA receptors:
1. They are involved in cell signalling events converting environmental stimuli to genetic changes by regulating gene transcription and epigenetic modifications in neuronal cells (Cohen and Greenberg, 2008).
2. In NMDA receptors, the ion channel is blocked by extracellular Mg2+ and Zn2+ ions, allowing the flow of Na+ and Ca2+ ions into the cell and K+ out of the cell which is voltage-dependent. Ca2+ flux through the NMDA receptor is considered to play a critical role in pre- and post-synaptic plasticity, a cellular mechanism important for learning and memory (Barria and Malinow, 2002).
3. The NMDA receptors have been shown to play an essential role in the strengthening of synapses and neuronal differentiation, through long-term potentiation (LTP), and the weakening of synapses, through long-term depression (LTD). All these processes are implicated in the memory and learning function (Barria and Malinow, 2002).

How it is measured or detected:
Methods that have been previously reviewed and approved by a recognized authority should be included in the Overview section above. All other methods, including those well established in the published literature, should be described here. Consider the following criteria when describing each method: 1. Is the assay fit for purpose? 2. Is the assay directly or indirectly (i.e. a surrogate) related to a key event relevant to the final adverse effect in question? 3. Is the assay repeatable? 4. Is the assay reproducible? There is no OECD advised method for measuring NMDA receptor binding of antagonists. However, there are methods described in the scientific literature that allow measuring:
1. Ex vivo: The most common assay used is the NMDA receptor (MK801 site) radioligand competition binding assays (Reynolds, 2001; Gao et al., 2013; http://pdsp.med.unc.edu/UNC-CH%20Protocol%20Book.pdf; http://www.currentprotocols.com/WileyCDA/CPUnit/refId-ph0120.html). This assay is based on the use of the most potent and specific antagonist of this receptor, MK801 that is used to detect and differentiate agonists and antagonists (competitive and non-competitive) that bind to this specific site of the receptor. Also radioligand competition binding assay can be performed using D, L-(E)-2-amino-4-[3H]-propyl-5-phosphono-3-pentenoic acid ([3H]-CGP 39653), a high affinity selective antagonist at the glutamate site of NMDA receptor, which is a quantitative autoradiography technique (Mugnaini et al., 1996). D-AP5, a selective N-methyl-D-aspartate (NMDA) receptor antagonist that competitively inhibits the glutamate binding site of NMDA receptors, can be studied by evoked electrical activity measurements. AP5 has been widely used to study the activity of NMDA receptors particularly with regard to researching synaptic plasticity, learning, and memory (Evans et al.,1982; Morris, 1989).
2. In silico: The prediction of NMDA receptor targeting is achievable by combining database mining, molecular docking, structure-based pharmacophore searching, and chemical similarity searching methods together (Korkut and Varnali, 2003; Koutsoukos et al., 2011; Gao et al., 2013; Mazumder and Borah, 2014; Chtitaa et al., 2015).

Taxonomic applicability:
The evolution of NMDAR subunits (NR1, NR2, NR3) is well-conserved throughout different species from lower organism to mammals, including humans (Ewald and Cline, 2009; Tikhonov and Magazanik, 2009; Koo and Hampson, 2010; Teng et al., 2010; Flores-soto et al., 2012).
Many of the binding sites for the noncompetitive or competitive antagonists e.g. for binding of dizocilpine (MK-801), phencyclidine, D-2-amino-5-phosphonopentanoate (AP5) and 3-((R)-2-carboxypiperazin-4-yl)-propyl-1-phosphonic acid (R-CPP) are also conserved in Drosophila (reviewed in Xia and Chiang, 2009).
Cellular membranes can be prepared from different brain areas of distinct species. Using [3H]MK-801, high affinity binding sites for MK-801 were detected in membranes of the rat brain (Woodruff et al., 1987). The same binding assay has been used in preparations from human brains mostly from brain of patients with neurodegenerative disorders (Slater et al., 1993) as well as from brain of different marine, avian species (Scheuhammer et al., 2008) and insects (Eldefrawi et al., 1993).

References:
Bale AS, Jackson MD, Krantz QT, Benignus VA, Bushnell PJ, Shafer TJ, Boyes WK. (2007) Evaluating the NMDA-glutamate receptor as a site of action for toluene, in vivo. Toxicol Sci. 98: 159-66.
Barria A, Malinow R. (2002) Subunit-specific NMDA receptor trafficking to synapses. Neuron 35: 345-353.
Chandrasekar R. (2013) Alcohol and NMDA receptor: current research and future direction. Front Mol Neurosci. 6: 14.
Chtitaa S, Larifb M, Ghamalia M, Bouachrinec M, Lakhlifia T. (2015) DFT-based QSAR Studies of MK801 derivatives for non competitive antagonists of NMDA using electronic and topological descriptors. Journal of Taibah University for Science. 9: 143-154.
Cohen S, Greenberg ME. (2008) Communication between the synapse and the nucleus in neuronal development, plasticity, and disease. Ann Rev Cell Dev Biol 24: 183-209.
Eldefrawi ME, Anis NA, Eldefrawi AT. (1993) Glutamate receptor inhibitors as potential insecticides. Arch Insect Biochem Physiol. 22: 25-39.
Evans RH, Francis AA, Jones AW, Smith DA, Watkins JC. (1982) The Effects of a Series of ω-Phosphonic α-Carboxylic Amino Acids on Electrically Evoked and Excitant Amino Acid-Induced Responses in Isolated Spinal Cord Preparations. Br J Pharmac. 75: 65-75.
Ewald RC, Cline HT. (2009) Cloning and phylogentic analysis of NMDA receptor subunits NR1, NR2A and NR2B in Xenopus laevis tadpoles. Front Mol Neurosci. 2: 4.
Flores-soto ME, Chaparro-Huerta V, Escoto-Delgadillo M, Vazuez-Valls E, Gonzalez-Castaneda RE, Beas-Zarate C. (2012) Structure and function of NMDA-type glutamate receptor subunits. Neurologia 27: 301-310.
Gao L, Fang JS, Bai XY, Zhou D, Wang YT, Liu AL, Du GH. (2013) In silico Target Fishing for the Potential Targets and Molecular Mechanisms of Baicalein as an Antiparkinsonian Agent: Discovery of the Protective Effects on NMDA Receptor-Mediated Neurotoxicity. Chem Biol Drug Des. 81: 675-87.
Koo JCP, Hampson DR. (2010) Phylogenic and evolutionary analysis of glutamate receptor based on extant invertebrate genes. JULS 1: 42-48.
Korkut A, Varnali T. (2003) Quantitative structure activity relationship (QSAR) of competitive N-methyl-D-aspartate (NMDA) antagonists. Mol Phys 101: 3285-3291.
Koutsoukas A, Simms B, Kirchmair J, Bond PJ, Whitmore AV, Zimmer S, Young MP, Jenkins JL, Glick M, Glen RC, Bender A. (2011) From in silico target prediction to multi-target drug design: current databases, methods and applications. J Proteomics 74: 2554-2574.
Lovinger DM. (1995) Developmental decrease in ethanol inhibition of N-methyl-D-aspartate receptors in rat neocortical neurons: relation to the actions of ifenprodil. J Pharmacol Exp Ther. 274: 164-172.
Mazumder MK, Borah A. (2014) Piroxicam inhibits NMDA receptor-mediated excitotoxicity through allosteric inhibition of the GluN2B subunit: An in silico study elucidating a novel mechanism of action of the drug. Medical Hypotheses 83: 740–746.
Morris RJ. (1989) Synaptic Plasticity and Learning: Selective Impairment of Learning in Rats and Blockade of Long-Term Potentiation in vivo by the N-Methyl-D-Aspartate Receptor Antagonist AP5. J Neurosci 9: 3040-3057.
Mugnaini M, van Amsterdam FT, Ratti E, Trist DG, Bowery NG. (1996) Regionally different N-methyl-D-aspartate receptors distinguished by ligand binding and quantitative autoradiography of [3H]-CGP 39653 in rat brain. Br J Pharmacol 119: 819–828.
Nagy J. (2008) Alcohol related changes in regulation of NMDA receptor functions. Curr Neuropharmacol 6: 39-54.
Neal AP, Guilarte TR. (2010) Molecular Neurobiology of Lead (Pb2+): Effects on Synaptic Function. Mol Neurobiol. 42: 151-160.
Neal AP. Worley PF. Guilarte TR (2011) Lead exposure during synaptogenesis alters NMDA receptor targeting via NMDA receptor inhibition. Neurotoxicology. 32:281-289.
Nihei MK, Guilarte TR. (1999) NMDAR-2A subunit protein expression is reduced in the hippocampus of rats exposed to Pb2+ during development. Brain Res Mol Brain Res. 66: 42-49.
Reynolds IJ. (2001) [3H](+)MK801 radioligand binding assay at the N-methyl-D-aspartate receptor. Curr Protoc Pharmacol. Chapter 1:Unit 1.20. doi: 10.1002/0471141755.ph0120s11.
Scheuhammer AM, Basu N, Burgess NM, Elliott JE, Campbell GD, Wayland M, Champoux L, Rodrigue J. (2008) Relationships among mercury, selenium, and neurochemical parameters in common loons (Gavia immer) and bald eagles (Haliaeetus leucocephalus). Ecotoxicology 17: 93-101.
Slater P, McConnell SE, D'Souza SW, Barson AJ. (1993) Postnatal changes in N-methyl-D-aspartate receptor binding and stimulation by glutamate and glycine of [3H]-MK-801 binding in human temporal cortex. Br J Pharmacol. 108: 1143-1149.
Smothers CT, Woodward JJ. (2007) Pharmacological characterization of glycine-activated currents in HEK 293 cells expressing N-methyl-d-aspartate NR1 and NR3 subunits. J Pharmacol Exp Ther. 322: 739-748.
Teng H, Cai W, Zhou L, Zhang J, Liu Q, Wang Y, et al. (2010) Evolutionary mode of functional divergence of vertebrate NMDA receptor subunit 2 Genes. PLoS ONE. 5(10): e13342.
Tikhonov DB, Magazanik LG. (2009) Origin and molecular evolution of ionotropic glutamate receptors. Neurosci Behav Physiol. 39: 763-772.
Tovar KR, Westbrook GL. (1999) The incorporation of NMDA receptors with a distinct subunit composition at nascent hippocampal synapses in vitro. J Neurosci. 19: 4180–4188.
Traynelis S, Wollmuth LP, McBain CJ, Menniti FS, Vance KM, Ogden KK, Hansen KB, Yuan H, Myers SJ, Dingledine R. (2010) Glutamate receptor ion channels: structure, regulation, and function. Pharmacol Rev. 62: 405-496.
Woodruff GN, Foster AC, Gill R, Kemp JA, Wong EH, Iversen LL. (1987) The interaction between MK-801 and receptors for N-methyl-D-aspartate: functional consequences. Neuropharmacology 26(7B): 903-909.
Xia S, Chiang AS. (2009) NMDA Receptors in Drosophila. In: Van Dongen AM, editor. Biology of the NMDA Receptor. Boca Raton (FL): CRC Press; Chapter 10. Available from: http://www.ncbi.nlm.nih.gov/books/NBK5286/